MNXR176460: RXN-12597.c

Reaction: ent-kauran-17-oate + O2 + NADPH = ent-kaur-19-al-17-oate + NADP(+) + H2O
Not balanced or not checked.
Compounds:
- ent-kauran-17-oate (MNXM1365605; seedM:cpd23922), C20H31O2, charge -1, SMILES CC1(C)CCCC2(C)C1CCC13CC(CCC12)C(C(=O)[O-])C3
- O2 (MNXM735438; chebi:15379), O2, charge 0, SMILES O=O
- NADPH (MNXM738702; chebi:57783), C21H26N7O17P3, charge -4, SMILES NC(=O)C1=CN([C@@H]2O[C@H](COP(=O)([O-])OP(=O)([O-])OC[C@H]3O[C@@H](N4C=NC5=C4N=CN=C5N)[C@H](OP(=O)([O-])[O-])[C@@H]3O)[C@@H](O)[C@H]2O)C=CC1
- ent-kaur-19-al-17-oate (MNXM1365607; seedM:cpd23924), C20H29O3, charge -1, SMILES C[C@@]12CCC[C@@](C)(C=O)C1CC[C@]13CC(C(=O)[O-])[C@H](CCC12)C3
- NADP(+) (MNXM5; chebi:58349), C21H25N7O17P3, charge -3, SMILES NC(=O)C1=CC=C[N+]([C@@H]2O[C@H](COP(=O)([O-])OP(=O)([O-])OC[C@H]3O[C@@H](N4C=NC5=C4N=CN=C5N)[C@H](OP(=O)([O-])[O-])[C@@H]3O)[C@@H](O)[C@H]2O)=C1
- H2O (WATER; mnx:WATER), H2O, charge 0, SMILES [H]O[H]
EC numbers: 1.14.13.-

The same reaction in each source database:
- ModelSEED rxn23032 (RXN-12597.c): NADPH + O2 + ent-kauran-17-oate = H2O + NADP + H+ + ent-kaur-19-al-17-oate
